EC 4.2.2.2: pectate lyase (BRENDA) (part 4 of 9)
Reaction: Eliminative cleavage of (1->4)-alpha-D-galacturonan to give oligosaccharides with 4-deoxy-alpha-D-galact-4-enuronosyl groups at their non-reducing ends

Protein in Musa acuminata: studied in [Payasi 2006, Payasi 2004, Wijenthiran 2010]
Substrates and products in Musa acuminata: methyl esterified pectin -> ? (citrus pectin, 7% methylation) [Payasi 2006]; polygalacturonate -> unsaturated galacturonic acid polymer [Payasi 2006]; polygalacturonate -> unsaturated oligogalacturonides [Payasi 2004]
Metals and ions in Musa acuminata: Ca2+ (required, can be replaced by Mn2+ or Mg2+. Optimal activity at 0.7 mM. Additive effect when any two metal ions (Mg2+, Ca2+, Mn2+) are present together) [Payasi 2006]; Mg2+ (can substitute for Ca2+ in activation. Optimal activity at 0.7 mM. Additive effect when any two metal ions (Mg2+, Ca2+, Mn2+) are present together) [Payasi 2006]; Mn2+ (can substitute for Ca2+ in activation. Optimal activity at 0.7 mM. Additive effect when any two metal ions (Mg2+, Ca2+, Mn2+) are present together) [Payasi 2006]
Activators (+) in Musa acuminata: cystine (25% activation at 1 mM, 73% activation at 5 mM) [Payasi 2006]
Inhibitors (-) in Musa acuminata: 2-mercaptoethanol (29% loss of activity at 1 mM, 67% loss of activity at 5 mM) [Payasi 2006]; ascorbic acid (48% loss of activity at 0.1 mM, complete inactivation at 1.0 mM) [Payasi 2006]; caffeic acid (42% inhibition at 0.01 mM, 67% inhibition at 0.05 mM) [Payasi 2006]; catechol (24% inhibition at 0.01 mM, 52% inhibition at 0.05 mM) [Payasi 2006]; chlorogenic acid (27% inhibition at 0.01 mM, 68% inhibition at 0.05 mM) [Payasi 2006]; Cinnamic acid (40% inhibition at 0.01 mM, 67% inhibition at 0.05 mM) [Payasi 2006]; dithiothreitol (27% loss of activity at 1 mM, 67% loss of activity at 5 mM) [Payasi 2006]; ferulic acid (15% inhibition at 0.01 mM, 58% inhibition at 0.05 mM) [Payasi 2006]; HgCl2 (complete inactivation at 0.1 mM) [Payasi 2006]; p-coumaric acid (33% inhibition at 0.01 mM, 61% inhibition at 0.05 mM) [Payasi 2006]; PCMB (49% loss of activity at 0.01 mM, complete inactivation at 0.1 mM) [Payasi 2006]; salicylic acid (33% inhibition at 0.01 mM, 61% inhibition at 0.05 mM) [Payasi 2006]; Sodium metabisulfite (40% inactivation at 0.1 mM, 73% inactivation at 1 mM) [Payasi 2006]
KM in Musa acuminata: KM-value for polygalacturonate is 0.4 g/l in presence of 0.7 mM Ca2+, KM-value for polygalacturonate is 0.32 g/l in presence of 0.7 mM Mg2+, KM-value for polygalacturonate is 0.45 g/l in presence of 0.7 mM Ca2+ + 0.7 mM Mg2+, KM-value for citrus pectin (7.2% methylation) is 0.77 g/l [Payasi 2006]
Function in Musa acuminata: physiological function (pectate lyase is involved in cell wall hydrolysis and pulp softening during ripening fruits) [Wijenthiran 2010]
Localisation in Musa acuminata: cell wall (fruit) [Wijenthiran 2010]
Source tissue in Musa acuminata: fruit (ripe) [Payasi 2006]; fruit (activity peak is observed on the 4th and 10th day of treatment with ethylene and 2,4-dichlorophenoxy acetic acid, respectively, compared to the 16th day in fruits not treated with phytohormone) [Payasi 2004]; fruit (ripening) [Wijenthiran 2010]
Subunits in Musa acuminata: monomer (1 * 43000, SDS-PAGE) [Payasi 2006]
Molecular weight in Musa acuminata: 43000 Da (1 * 43000, SDS-PAGE) [Payasi 2006]; 44000 Da (gel filtration) [Payasi 2006]
pH optimum in Musa acuminata: 8.5 [Payasi 2006]
pH range in Musa acuminata: 7-10 (pH 7.0: about 40% of maximal activity, pH 10.0: about 60% of maximal activity) [Payasi 2006]
Temperature optimum in Musa acuminata: 37 °C [Payasi 2006]
Temperature range in Musa acuminata: 37-50 °C (37°C: optimum, 45°C: 70% of maximal activity, 50°C: 55% of maximal activity) [Payasi 2006]
pI in Musa acuminata: 8 (isoelectric focusing, pH range 3-10) [Payasi 2006]
pH stability in Musa acuminata: 5 (30% loss of activity after 3 h, 90% loss of activity after 24 h) [Payasi 2006]; 7-8.5 (stable) [Payasi 2006]
Thermal stability in Musa acuminata: 30 °C (room temperature, activity is lost within 2 days) [Payasi 2006]; 40 °C (5 min, 5-10% loss of activity) [Payasi 2006]; 80 °C (5 min, complete inactivation) [Payasi 2006]
Storage in Musa acuminata: 2-5°C, pH 7.0, 0.02 M sodium phosphate buffer, stable for at least 15 days [Payasi 2006]

Protein in uncultured bacterium: S5UBI8 (gene pelB cloned from the metagenomic DNA of alkaline environment soils) [Wang 2014]
Substrates and products in uncultured bacterium: PelB is an endo-acting lyase and shows high cleavage capability on a broad range of substrates of natural methylated pectin, substrate specificity, overview [Wang 2014]; pectin -> ? (methylated at low-degree) [Wang 2014]; polygalacturonic acid -> ? (best substrate; product: final major end products are dimers, trimers, and tetramers of unsaturated galacturonic acid, PelB does not produce any monomeric GalpA) [Wang 2014]
Metals and ions in uncultured bacterium: Ca2+ (required, activates 5.8fold at 0.5 mM) [Wang 2014]; Cu2+ (activates slightly at 0.5 mM) [Wang 2014]; K+ (activates slightly at 0.5-1 mM) [Wang 2014]; Mg2+ (activates slightly at 0.5 mM) [Wang 2014]; Triton X-100 (activates slightly at 0.5-1 mM) [Wang 2014]; Tween-20 (activates slightly at 1 mM) [Wang 2014]; Zn2+ (activates slightly at 0.5-1 mM) [Wang 2014]
Inhibitors (-) in uncultured bacterium: Ba2+ (strong inhibition at 0.5-1 mM) [Wang 2014]; Cu2+ (strong inhibition at 1 mM) [Wang 2014]; Fe2+ (strong inhibition at 1 mM) [Wang 2014]; Mg2+ (strong inhibition at 1 mM) [Wang 2014]; Mn2+ (strong inhibition at 0.5-1 mM) [Wang 2014]
kcat in uncultured bacterium: 750 s-1 for Pectin (50-70% methylated substrate, pH 9.8, 45°C, recombinant enzyme) [Wang 2014]; 1882 s-1 for Pectin (over 80% methylated substrate, pH 9.8, 45°C, recombinant enzyme) [Wang 2014]; 2295 s-1 for polygalacturonic acid (20-34% methylated substrate, pH 9.8, 45°C, recombinant enzyme) [Wang 2014]; 6092 s-1 for polygalacturonic acid (unmethylated substrate, pH 9.8, 45°C, recombinant enzyme) [Wang 2014]
Specific activity in uncultured bacterium: 614.7 µmol/min/mg (purified recombinant His-tagged enzyme, 50-70% methylated pectin, pH 9.8, 45°C) [Wang 2014]; 668.2 µmol/min/mg (purified recombinant His-tagged enzyme, over 80% methylated pectin, pH 9.8, 45°C) [Wang 2014]; 1984 µmol/min/mg (purified recombinant His-tagged enzyme, unmethylated polygalacturonic acid, pH 9.8, 45°C) [Wang 2014]; 2096 µmol/min/mg (purified recombinant His-tagged enzyme, 20-34% methylated polygalacturonic acid, pH 9.8, 45°C) [Wang 2014]
Source tissue in uncultured bacterium: high cell-density cultivation in 7-L bioreactor, expression profile over time, overview [Wang 2014]
pH optimum in uncultured bacterium: 8.1 (optimum 1, about 70% of maximal activity) [Wang 2014]; 9.8 (optimum 2, maximal activity) [Wang 2014]
pH range in uncultured bacterium: 4-12 (activity range) [Wang 2014]
Temperature optimum in uncultured bacterium: 55 °C [Wang 2014]
Temperature range in uncultured bacterium: 35-70 °C (activity range) [Wang 2014]
pH stability in uncultured bacterium: 4-10.4 (purified recombinant enzyme, about 50% activity within this range) [Wang 2014]
Thermal stability in uncultured bacterium: 45 °C (purified recombinant enzyme, 2 h, 64.9% activity remaining, half-life is 360 min) [Wang 2014]; 50 °C (purified recombinant enzyme, half-life is 88 min) [Wang 2014]
Cloning in uncultured bacterium: gene pelB, DNA and amino acid sequence determination and analysis, subcloning in Escherichia coli strain DH5alpha, expression of His-tagged enzyme in Escherichia coli strain BL21(DE3) [Wang 2014]
Purification in uncultured bacterium: recombinant His-tagged enzyme 2.47fold from Escherichia coli strain BL21(DE3) by nickel affinity chromatography [Wang 2014]
Application in uncultured bacterium: environmental protection (alkaline pectate lyases play an important role in mild and eco-friendly bioscouring pretreatment processes in the textile industry. So far, only a few pectate lyases can be applied in industrial-scale production, and many of them exhibit high production cost, low activity, and/or do not meet the treatment requirements. Recombinant PelB has with promising properties for use in bioscouring in the textile pretreatment process and is a potential enzyme for industrial applications) [Wang 2014]
Names used in uncultured bacterium: alkaline pectate lyase [Wang 2014]; PelB [Wang 2014]

Protein in Fusarium solani: f. sp. pisi [Crawford 1987]; pectate lyase B; f. sp. pisi; Nectria haematococca mating type VI [Guo 1995a]; f. sp. pisi; pectate lyase C; Nectria haematococca mating type VI [Guo 1995b]; f. sp. pisi; pectate lyase D; Nectria haematococca mating type VI [Guo 1996]; studied in [Payasi 2009]
Natural substrates and products in Fusarium solani: the enzyme is involved in pathogenesis [Crawford 1987]; constitutive enzyme [Guo 1995a]
Substrates and products in Fusarium solani: pectin -> ? [Crawford 1987, Guo 1996, Payasi 2009]; polygalacturonic acid -> unsaturated oligogalacturonate (endo-cleavage) [Crawford 1987, Guo 1995b]; pectin -> ? (about 70% methylated) [Guo 1995a]; polygalacturonic acid -> unsaturated oligogalacturonate [Guo 1995a]; pectate -> ? (methylated form) [Guo 1996]; polygalacturonate -> unsaturated oligogalacturonides (pectate lyase cleaves the alpha-1,4 glycosidic bonds of polygalacturonate via a beta-elimination reaction) [Payasi 2009]
Metals and ions in Fusarium solani: Ca2+ (required) [Crawford 1987, Guo 1995a, Guo 1995b]; Mn2+ (11% of the activation with Ca2+) [Guo 1995a, Guo 1996]; Ca2+ (optimum concentration at 1.0 mM, Ca2+ cannot be replaced by Ba2+, Be2+, Sr2+, Mg2+, and monovalent cations for Pel activity) [Payasi 2009]
Inhibitors (-) in Fusarium solani: EGTA [Guo 1995a, Guo 1995b]
Specific activity in Fusarium solani: 202 µmol/min/mg [Crawford 1987]
Localisation in Fusarium solani: extracellular [Crawford 1987]
Source tissue in Fusarium solani: culture medium [Crawford 1987]
Post-translational modification in Fusarium solani: side-chain modification (glycoprotein) [Guo 1995a, Guo 1995b]
Subunits in Fusarium solani: x * 23000, pectate lyase D, SDS-PAGE [Guo 1996]
Molecular weight in Fusarium solani: 23000 Da (x * 23000, pectate lyase D, SDS-PAGE) [Guo 1996]
pH optimum in Fusarium solani: 9.4 [Crawford 1987]; 10 [Guo 1995a, Guo 1996]; 9.5 [Guo 1995b]
pH range in Fusarium solani: 8.5-10 (pH 8.5: about 55% of maximal activity, pH 10.0: about 40% of maximal activity) [Crawford 1987]
Temperature optimum in Fusarium solani: 55 °C [Guo 1995b]
Thermal stability in Fusarium solani: 60 °C (30 min, more than 30% of the activity remains) [Guo 1996]
Cloning in Fusarium solani: pectate lyase B, expression in Pichia pastoris [Guo 1995a]; pectate lyase C, expression in Pichia pastoris [Guo 1995b]; pectate lyase D, expression in Pichia pastoris [Guo 1995b]
Purification in Fusarium solani: pectate lyase B [Guo 1995a]; recombinant enzyme [Guo 1995a, Guo 1995b, Guo 1996]; pectate lyase C [Guo 1995b]; pectate lyase D [Guo 1996]
Names used in Fusarium solani: Pel [Payasi 2009]

Protein in Aspergillus niger: plyA (Q9C2Z0) [Benen 2000]; studied in [Dinu 2007]; plyA (A2QV36) [Yadav 2009]
Substrates and products in Aspergillus niger: polygalacturonic acid -> DELTA4,5-unsaturated oligogalacturonides [Benen 2000]; polygalacturonate -> ? (Pel I) [Dinu 2007]; polygalacturonate -> ? (Pel II) [Dinu 2007]; polygalacturonate -> ? (Pel III) [Dinu 2007]
Metals and ions in Aspergillus niger: Ca2+ (strong sigmoidal CaCl2 concentration dependent relation. Optimal catalysis at 0.5-1.0 mM Ca2+) [Benen 2000]
Post-translational modification in Aspergillus niger: glycoprotein (purification of the recombinant enzyme results in identification of two enzyme forms of which one appears to be N-glycosylated and the other appears to be free of N-glycosylation. The two enzyme forms show identical specific activies) [Benen 2000]
Subunits in Aspergillus niger: monomer (1 * 30200, Pel II, SDS-PAGE) [Dinu 2007]; monomer (1 * 36300, Pel III, SDS-PAGE) [Dinu 2007]; monomer (1 * 41700, Pel I, SDS-PAGE) [Dinu 2007]
Molecular weight in Aspergillus niger: 30000 Da (Pel II, gel filtration) [Dinu 2007]; 30200 Da (1 * 30200, Pel II, SDS-PAGE) [Dinu 2007]; 35500 Da (Pel III, gel filtration) [Dinu 2007]; 36300 Da (1 * 36300, Pel III, SDS-PAGE) [Dinu 2007]; 41700 Da (1 * 41700, Pel I, SDS-PAGE) [Dinu 2007]; 42600 Da (Pel I, gel filtration) [Dinu 2007]
pH optimum in Aspergillus niger: 4.2 (Pel III) [Dinu 2007]; 4.6 (Pel II) [Dinu 2007]; 6 (Pel I) [Dinu 2007]
Temperature optimum in Aspergillus niger: 35 °C (Pel III) [Dinu 2007]; 50 °C (Pel I) [Dinu 2007]; 50 °C (Pel II) [Dinu 2007]
pI in Aspergillus niger: 4.4 (calculation from nucleotide sequence) [Benen 2000]; 4 (below, Pel I, chromatofocusing on Mono P HR 5/20) [Dinu 2007]; 4.4 (Pel II, chromatofocusing on Mono P HR 5/20) [Dinu 2007]; 5.02 (Pel III, chromatofocussing on Mono P HR 5/20) [Dinu 2007]
Cloning in Aspergillus niger: overexpressed using a promoter fusion with the Aspergillus niger pyruvate kinase promoter [Benen 2000]
Purification in Aspergillus niger: purification of the recombinant enzyme results in identification of two enzyme forms of which one appears to be N-glycosylated and the other appears to be free of N-glycosylation [Benen 2000]; Pel I [Dinu 2007]; Pel II [Dinu 2007]; Pel III [Dinu 2007]
Names used in Aspergillus niger: pectate lyase A [Benen 2000]; Pel I [Dinu 2007]; Pel II [Dinu 2007]; Pel III [Dinu 2007]

Protein in Streptomyces nitrosporeus: studied in [Sato 1977, Sato 1980]
Substrates and products in Streptomyces nitrosporeus: hexagalacturonic acid -> ? [Sato 1977]; digalacturonic acid and trigalacturonic acid are not good substrates [Sato 1977]; no macerating activity on Gampi bark, carrot, potato, cabbage and radish [Sato 1977]; pentagalacturonic acid -> saturated digalacturonic acid + unsaturated trigalacturonic acid + saturated trigalacturonic acid + unsaturated digalacturonic acid [Sato 1977]; polygalacturonic acid -> unsaturated oligogalacturonate [Sato 1977]; tetragalacturonic acid -> altered trigalacturonic acid + digalacturonic acid + altered digalacturionic acid + D-galacturonic acid [Sato 1977]; trigalacturonic acid -> altered digalacturonic acid + galacturonic acid [Sato 1977]; hexagalacturonic acid -> ? (140% of the activity with low molecular weight polygalacturonic acid) [Sato 1980]; macerating activity on potato tissue and Ganpi bark [Sato 1980]; pentagalacturonic acid -> saturated digalacturonic acid + unsaturated trigalacturonic acid + saturated trigalacturonic acid + unsaturated digalacturonic acid (215% of the activity with low molecular weight polygalacturonic acid) [Sato 1980]; polygalacturonic acid -> unsaturated oligogalacturonate (random attack; product: higher oligomers are detected in the early stage of degradation, unsaturated monogalacturonic acids and digalacturonic acids are also detected after prolonged degradation) [Sato 1980]; polygalacturonic acid -> unsaturated oligogalacturonate (low molecular weight. High molecular weight polygalacturonic acid is attacked at 46% of the activity with low molecular weight polygalacturonic acid; product: higher oligomers are detected in the early stage of degradation, unsaturated monogalacturonic acids and digalacturonic acids are also detected after prolonged degradation) [Sato 1980]; tetragalacturonic acid -> altered trigalacturonic acid + digalacturonic acid + altered digalacturionic acid + D-galacturonic acid (141% of the activity with low molecular weight polygalacturonic acid) [Sato 1980]; trigalacturonic acid -> altered digalacturonic acid + galacturonic acid (3% of the activity with low molecular weight polygalacturonic acid) [Sato 1980]
Metals and ions in Streptomyces nitrosporeus: Ca2+ (cation required, Ca2+ is most effective) [Sato 1977]; Mg2+ (26% of the activation with Ca2+) [Sato 1977]; Mn2+ (27% of the activity with Ca2+) [Sato 1977]; Ca2+ (required) [Sato 1980]
Inhibitors (-) in Streptomyces nitrosporeus: EDTA [Sato 1980]
KM in Streptomyces nitrosporeus: Km for acid soluble polygalacturonic acid: 0.051% [Sato 1977]; 0.19 mM for tetragalacturonic acid [Sato 1977]; 0.23 mM for pentagalacturonic acid [Sato 1977]; 0.38 mM for hexagalacturonic acid [Sato 1977]; 1.5 mM for trigalacturonic acid [Sato 1977]
Specific activity in Streptomyces nitrosporeus: 319 µmol/min/mg [Sato 1980]
Subunits in Streptomyces nitrosporeus: x * 41000, SDS-PAGE [Sato 1980]
Molecular weight in Streptomyces nitrosporeus: 39000 Da (gel filtration) [Sato 1977]; 41000 Da (x * 41000, SDS-PAGE) [Sato 1980]
pH optimum in Streptomyces nitrosporeus: 9.3-9.5 [Sato 1977]; 10 [Sato 1980]
Temperature optimum in Streptomyces nitrosporeus: 50 °C (in a 2 min reaction at pH 9.5) [Sato 1980]
pH stability in Streptomyces nitrosporeus: 5-10 (2°C, 72 h, stable) [Sato 1977]; 4-11 (2°C, 48 h, stable) [Sato 1980]
Thermal stability in Streptomyces nitrosporeus: 40 °C (pH 7.0, 10 min, stable below) [Sato 1980]; 50 °C (10 min, pH 7.0, 35% loss of activity) [Sato 1980]

Protein in Streptomyces sp.: isolated from soil of Flaming Mountain in the Turpan Basin of Xinjiang, China, gene pl-str [Yuan 2012b]
Substrates and products in Streptomyces sp.: citrus pectin P9311 -> ? [Yuan 2012b]; citrus pectin P9436 -> ? [Yuan 2012b]; citrus pectin P9561 -> ? [Yuan 2012b]; polygalacturonic acid -> ? [Yuan 2012b]
Metals and ions in Streptomyces sp.: Ca2+ (required, optimal at about 0.05 mM) [Yuan 2012b]; K+ (9% activation at 1 mM) [Yuan 2012b]; Mn2+ (29% activation at 1 mM, 7.5% activation at 5 mM) [Yuan 2012b]; Na+ (10% activation at 1 mM) [Yuan 2012b]
Inhibitors (-) in Streptomyces sp.: Co2+ (8% activation at 1 mM, 78.5% inhibition at 5 mM) [Yuan 2012b]; Cr3+ (inhibits completely at 1 mM) [Yuan 2012b]; Cu2+ (11% activation at 1 mM, 41% inhibition at 5 mM) [Yuan 2012b]; EDTA (inhibits completely at 1 mM) [Yuan 2012b]; Fe3+ (4% inhibition at 1 mM, 99% inhibition at 5 mM) [Yuan 2012b]; Li+ (5% activation at 1 mM, 62% inhibition at 5 mM) [Yuan 2012b]; Mg2+ (9% activation at 1 mM, 22% inhibition at 5 mM) [Yuan 2012b]; Ni2+ (4% inhibition at 1 mM, 93% inhibition at 5 mM) [Yuan 2012b]; Pb2+ (31% inhibition at 1 mM, complete inhibition at 5 mM) [Yuan 2012b]; Zn2+ (13% activation at 1 mM, 46% inhibition at 5 mM) [Yuan 2012b]
Function in Streptomyces sp.: evolution (PL-STR belongs to family PF00544) [Yuan 2012b]
Subunits in Streptomyces sp.: x * 33500, about, sequence calculation, x * 35000, recombinant enzyme, SDS-PAGE [Yuan 2012b]
Molecular weight in Streptomyces sp.: 33500 Da (x * 33500, about, sequence calculation, x * 35000, recombinant enzyme, SDS-PAGE) [Yuan 2012b]; 35000 Da (x * 33500, about, sequence calculation, x * 35000, recombinant enzyme, SDS-PAGE) [Yuan 2012b]
pH optimum in Streptomyces sp.: 10 [Yuan 2012b]
Temperature optimum in Streptomyces sp.: 60 °C [Yuan 2012b]
pI in Streptomyces sp.: 6.83 (sequence calculation) [Yuan 2012b]
pH stability in Streptomyces sp.: 7-10 (purified recombinant His-tagged enzyme, 1 h, 60°C, without substrate, 30% activity remaining, at 37-50°C over 80% activity remain) [Yuan 2012b]; 9-12 (purified recombinant His-tagged enzyme, 1 h, 60°C, without substrate, 30% activity remaining, at 37-50°C over 80% activity remain) [Yuan 2012b]
Thermal stability in Streptomyces sp.: 37 °C (purified recombinant His-tagged enzyme, 1 h, without substrate, pH 12.0, over 58% activity remaining) [Yuan 2012b]; 37 °C (purified recombinant His-tagged enzyme, 1 h, without substrate, pH 7.0-10.0, over 80% activity remaining) [Yuan 2012b]; 37-50 °C (purified recombinant His-tagged enzyme, 45 min, without substrate, pH 9.0-12.0, over 80% activity remaining) [Yuan 2012b]; 50 °C (purified recombinant His-tagged enzyme, 45 min, without substrate, pH 10.0, over 80% activity remaining) [Yuan 2012b]; 60 °C (purified recombinant His-tagged enzyme, 45 min, without substrate, pH 10.0, 30% activity remaining) [Yuan 2012b]
Cloning in Streptomyces sp.: gene pl-str, DNA and amino acid sequence determination and analysis, expression of His-tagged enzyme in Escherichia coli strain Rosetta (DE3), subcloning in Escherichia coli strain JM109 [Yuan 2012b]
Purification in Streptomyces sp.: recombinant His-tagged enzyme from Escherichia coli strain Rosetta (DE3) by nickel affinity chromatgraphy [Yuan 2012b]
Names used in Streptomyces sp.: PL-STR [Yuan 2012b]

Protein in Paenibacillus macerans: studied in [Miyazaki 1991, Morozova 2006]
Substrates and products in Paenibacillus macerans: pectin -> ? (with 4.3% methoxyl groups) [Miyazaki 1991]; polygalacturonic acid -> unsaturated oligogalacturonate [Miyazaki 1991]; polypectate -> ? [Miyazaki 1991]; pectin -> ? [Morozova 2006]
Metals and ions in Paenibacillus macerans: Ca2+ (activates) [Miyazaki 1991]; Ca2+ (enhances activity 5fold) [Miyazaki 1991]; Mn2+ (1 mM, enhances activity 6fold) [Miyazaki 1991]; CaCl2 (activates) [Morozova 2006]
Inhibitors (-) in Paenibacillus macerans: Ba2+ [Miyazaki 1991]; EDTA [Miyazaki 1991, Morozova 2006]; Zn2+ [Miyazaki 1991]
KM in Paenibacillus macerans: Km for polypectate: 0.11% [Miyazaki 1991]
Localisation in Paenibacillus macerans: extracellular [Miyazaki 1991]
Subunits in Paenibacillus macerans: monomer (1 * 35000, SDS-PAGE) [Miyazaki 1991]
Molecular weight in Paenibacillus macerans: 35000 Da (1 * 35000, SDS-PAGE) [Miyazaki 1991]; 45000 Da (non-denaturing PAGE) [Miyazaki 1991]; 46000 Da [Morozova 2006]
pH optimum in Paenibacillus macerans: 9 (at 37°C) [Miyazaki 1991]; 8-8.5 [Morozova 2006]
Temperature optimum in Paenibacillus macerans: 60 °C [Miyazaki 1991]; 43-48 °C (without CaCl2) [Morozova 2006]; 63-67 °C (0.1 mM CaCl2) [Morozova 2006]
Temperature range in Paenibacillus macerans: 40-70 °C (40°C: about 60% of maximal activity, 70°C: about 10% of maximal activity) [Miyazaki 1991]
pH stability in Paenibacillus macerans: 6.5-9.5 (37°C, 2 h) [Miyazaki 1991]
Thermal stability in Paenibacillus macerans: 37 °C (pH 6.5-9.6, 2 h, stable) [Miyazaki 1991]; 50 °C (10 min, stable in absence of Ca2+) [Miyazaki 1991]; 55 °C (10 min, stable in presence of Ca2+) [Miyazaki 1991]; 40 °C (3 h, 93% loss of activity without CaCl2, 14% loss of activity in presence of 0.1 mM CaCl2) [Morozova 2006]
Storage in Paenibacillus macerans: 10°C, 100 mM ammonium chloride buffer, pH 9.0, stable for 1 month, 70% loss of activity in 20 mM ammonium chloride buffer, pH 9.0, after 24 h [Miyazaki 1991]
Application in Paenibacillus macerans: biotechnology (the pectinase preparation from Bacillus macerans can compete with the commercial preparations for the process of cotton fabric boil off) [Morozova 2006]
Names used in Paenibacillus macerans: neutral-alkaline pectate lyase [Morozova 2006]

Protein in Aspergillus luchuensis var. saitoi: studied in [Kamijo 2019]
Substrates and products in Aspergillus luchuensis var. saitoi: apple pectin -> unsaturated oligogalacturonides [Kamijo 2019]; citrus peel pectin -> unsaturated oligogalacturonides [Kamijo 2019]; polygalacturonate -> unsaturated trigalacturonic acid + unsaturated tetragalacturonic acid [Kamijo 2019]
Metals and ions in Aspergillus luchuensis var. saitoi: Ca2+ (activation, optimum concentration 0.3 mM) [Kamijo 2019]
Inhibitors (-) in Aspergillus luchuensis var. saitoi: Cu2+ (5.0 mM, 30-35% inhibition) [Kamijo 2019]; Fe3+ (5.0 mM, 30-35% inhibition) [Kamijo 2019]; not inhibitory: 0.5% SDS, 5% Tween-20, 10% Triton X-100, 5% acetone, 20% ethanol, 10% isopropanol, and 10% methanol [Kamijo 2019]; Zn2+ (5.0 mM, 30-35% inhibition) [Kamijo 2019]
KM in Aspergillus luchuensis var. saitoi: for Polygalacturonate (Km value of wild-type, 0.74 mg/ml, of mutant I140V 1.07 mg/ml, of mutant V197D 0.71 mg/ml, respectively, pH 8.0, 30°C) [Kamijo 2019]; for citrus peel pectin (Km value of wild-type, 0.97 mg/ml, of mutant I140V 0.93 mg/ml, of mutant V197D 0.91 mg/ml, respectively, pH 8.0, 30°C) [Kamijo 2019]; for apple pectin (Km value of wild-type, 1.12 mg/ml, of mutant I140V 0.97 mg/ml, of mutant V197D 1.00 mg/ml, respectively, pH 8.0, 30°C) [Kamijo 2019]
kcat in Aspergillus luchuensis var. saitoi: 539 s-1 for Polygalacturonate (mutant V197D, pH 8.0, 30°C) [Kamijo 2019]; 598 s-1 for apple pectin (mutant V197D, pH 8.0, 30°C) [Kamijo 2019]; 601 s-1 for Polygalacturonate (wild-type, pH 8.0, 30°C) [Kamijo 2019]; 624 s-1 for Polygalacturonate (mutant I140V, pH 8.0, 30°C) [Kamijo 2019]; 642 s-1 for apple pectin (wild-type, pH 8.0, 30°C) [Kamijo 2019]; 688 s-1 for citrus peel pectin (mutant V197D, pH 8.0, 30°C) [Kamijo 2019]; 694 s-1 for citrus peel pectin (wild-type, pH 8.0, 30°C) [Kamijo 2019]; 703 s-1 for apple pectin (mutant I140V, pH 8.0, 30°C) [Kamijo 2019]; 712 s-1 for citrus peel pectin (mutant I140V, pH 8.0, 30°C) [Kamijo 2019]
kcat/KM in Aspergillus luchuensis var. saitoi: for citrus peel pectin (kcat/Km value of wild-type 715 ml/mg/s, of mutant I140V 765 ml/mg/s, of mutant V197D 756 ml/mg/s, respectively, pH 8.0, 30°C) [Kamijo 2019]; for apple pectin (kcat/Km value of wild-type, 573 ml/mg/s, of mutant I140V 724 ml/mg/s, of mutant V197D 598 ml/mg/s, respectively, pH 8.0, 30°C) [Kamijo 2019]; for Polygalacturonate (kcat/Km value of wild-type, 812 ml/mg/s, of mutant I140V 583 ml/mg/s, of mutant V197D 579 ml/mg/s, respectively, pH 8.0, 30°C) [Kamijo 2019]
Variants in Aspergillus luchuensis var. saitoi: I140V (about 25% decrease in catalytic efficiency) [Kamijo 2019]; V197D (about 25% decrease in catalytic efficiency) [Kamijo 2019]
Subunits in Aspergillus luchuensis var. saitoi: x * 35000, SDS-PAGE [Kamijo 2019]
pH optimum in Aspergillus luchuensis var. saitoi: 8 [Kamijo 2019]
Temperature optimum in Aspergillus luchuensis var. saitoi: 20-40 °C [Kamijo 2019]
Thermal stability in Aspergillus luchuensis var. saitoi: 60 °C (1 h, 71% residual activity) [Kamijo 2019]; 70 °C (1 h, 61% residual activity) [Kamijo 2019]; 80 °C (1 h, 46% residual activity) [Kamijo 2019]

Protein in Cellvibrio japonicus: studied in [Charnock 2001, Brown 2001, Payasi 2009]
Substrates and products in Cellvibrio japonicus: 67% esterified citrus pectin -> ? [Brown 2001]; 89% esterified citrus pectin -> ? [Brown 2001]; pectin -> unsaturated oligogalacturonides (esterified citrus pectin) [Brown 2001]; polygalacturonic acid -> unsaturated oligogalacturonides (i.e. pectate, endo-cleavage, the enzyme has a preference for sequences of non-esterified galacturonic acid residues) [Brown 2001]; pectin -> ? [Payasi 2009]; polygalacturonate -> unsaturated oligogalacturonides (pectate lyase cleaves the alpha-1,4 glycosidic bonds of polygalacturonate via a beta-elimination reaction) [Payasi 2009]
Metals and ions in Cellvibrio japonicus: Ca2+ (optimal activity in presence of 2.0-4.0 mM Ca2+. No activity when Ca2+ is replaced with Co2+, Cu2+, Ba2+, Mg2+, Mn2+, Ni2+, Sr2+ or Zn2+) [Brown 2001]; Ca2+ (optimum Ca2+ concentration at 2.0-4.0 mM) [Payasi 2009]
KM in Cellvibrio japonicus: Km-values: 0.104 mg/ml for polygalacturonic acid, 0.131 mg/ml for esterified citrus pectin, 1.837 mg/ml for 67% esterified citrus pectin, 1.837 mg/ml for 89% esterified citrus pectin [Brown 2001]
kcat in Cellvibrio japonicus: 22 s-1 for 89% esterified citrus pectin (37°C) [Brown 2001]; 259.5 s-1 for polygalacturonic acid (37°C) [Brown 2001]; 260 s-1 for polygalacturonic acid (37°C) [Brown 2001]; 265 s-1 for 67% esterified citrus pectin (37°C) [Brown 2001]
Subunits in Cellvibrio japonicus: x * 38000, N-terminally His-tagged Pel10Acm, SDS-PAGE [Brown 2001]
Molecular weight in Cellvibrio japonicus: 38000 Da (x * 38000, N-terminally His-tagged Pel10Acm, SDS-PAGE) [Brown 2001]; 68500 Da (SDS-PAGE) [Payasi 2009]
pH optimum in Cellvibrio japonicus: 10 (polygalacturonic acid and esterified citrus pectin) [Brown 2001]; 10 [Payasi 2009]
pH range in Cellvibrio japonicus: 9.5-11 (pH 9.5: about 25% of maximal activity, pH 11.0: about 35% of maximal activity with polygalacturonic acid as substrate) [Brown 2001]
Temperature optimum in Cellvibrio japonicus: 62 °C [Brown 2001, Payasi 2009]
Thermal stability in Cellvibrio japonicus: 47 °C (20 min, stable) [Brown 2001]; 52 °C (20 min, 38% loss of activity) [Brown 2001]; 57 °C (20 min, complete inactivation) [Brown 2001]
Crystal structure in Cellvibrio japonicus: vapour-diffusion using hanging-drop method. The precipitant is 20% w/v monomethyl polyethyleneglycol 2000. Crystals belong to the space group P2(1), with unit-cell parameters a = 47.7 A, b = 106.1 A, c = 55.4 A, beta = 92°, and have two molecules in the asymmetric unit. The crystals diffract beyond 12.5 A using synchrotron radiation [Charnock 2001]
Cloning in Cellvibrio japonicus: expression in Escherichia coli [Brown 2001]
Purification in Cellvibrio japonicus: 38000 Da N-terminally His-tagged Pel10Acm [Brown 2001]
Names used in Cellvibrio japonicus: pectate lyase Pel10A [Charnock 2001]; Pel10A [Charnock 2001, Brown 2001]; pectate lyase 10A [Brown 2001]; PelA [Payasi 2009]

References:
[Sato 1977] Sato, M.; Kaji, A. Purification and properties of pectate lyase produced by Streptomyces nitrosporeus (1977), Agric. Biol. Chem., 41, 2193-2197.
[Sato 1980] Sato, M.; Kaji, A. Another pectate lyase produced by Streptomyces nitrosporeus (1980), Agric. Biol. Chem., 44, 1345-1349.
[Crawford 1987] Crawford, M.S.; Kolattukudy, P.E. Pectate lyase from Fusarium solani f. sp. pisi: purification, characterization, in vitro translation of the mRNA, and involvement in pathogenicity (1987), Arch. Biochem. Biophys., 258, 196-205.
[Miyazaki 1991] Miyazaki, Y. Purification and characterization of endo-pectate lyase from Bacillus macerans (1991), Agric. Biol. Chem., 55, 25-30.
[Guo 1995a] Guo, W.; Gonzalez-Candelas, L.; Kolattukudy, P.E. Cloning of a novel constitutively expressed pectate lyase gene pelB from Fusarium solani f. sp. pisi (Nectria haematococca, mating type VI) and characterization of the gene product expressed in Pichia pastoris (1995), J. Bacteriol., 177, 7070-7077.
[Guo 1995b] Guo, W.; Gonzales-Candelas, L.; Kolattukudy, P.E. Cloning of a new pectate lyase gene pelC from Fusarium solani f. sp. pisi (Nectria haematococca, mating type VI) and characterization of the gene product expressed in Pichia pastoris (1995), Arch. Biochem. Biophys., 323, 352-360.
[Guo 1996] Guo, W.; Gonzalez-Candelas, L.; Kolattukudy, P.E. Identification of a novel pelD gene expressed uniquely in planta by Fusarium solani f. sp. pisi (Nectria haematococca, mating type VI) and characterization of its protein product as an endo-pectate lyase (1996), Arch. Biochem. Biophys., 332, 305-312.
[Charnock 2001] Charnock, S.J.; Brown, I.E.; Turkenburg, J.P.; Black, G.W.; Davies, G.J. Characterization of a novel pectate lyase, Pel10A, from Pseudomonas cellulosa (2001), Acta Crystallogr. Sect. D, D57, 1141-1143.
[Brown 2001] Brown, I.E.; Mallen, M.H.; Charnock, S.J.; Davies, G.J.; Black, G.W. Pectate lyase 10A from Pseudomonas cellulosa is a modular enzyme containing a family 2a carbohydrate-binding module (2001), Biochem. J., 355, 155-165.
[Benen 2000] Benen, J.A.; Kester, H.C.; Parenicova, L.; Visser, J. Characterization of Aspergillus niger pectate lyase A (2000), Biochemistry, 39, 15563-15569.
[Payasi 2006] Payasi, A.; Misra, P.C.; Sanwal, G.G. Purification and characterization of pectate lyase from banana (Musa acuminata) fruits (2006), Phytochemistry, 67, 861-869.
[Payasi 2004] Payasi, A.; Misra, P.C.; Sanwal, G.G. Effect of phytohormones on pectate lyase activity in ripening Musca acuminata (2004), Plant Physiol. Biochem., 42, 861-865.
[Morozova 2006] Morozova, V.V.; Semenova, M.V.; Salanovich, T.N.; Okunev, O.N.; Koshelev, A.V.; Bubnova, T.V.; Krichevskii, G.E.; Timatkov, A.G.; Barysheva, N.V.; Sinitsyn, A.P. Application of neutral-alkaline pectate lyases to cotton fabric boil off (2006), Appl. Biochem. Microbiol., 42, 603-608.
[Dinu 2007] Dinu, D.; Nechifor, M.T.; Stoian, G.; Costache, M.; Dinischiotu, A. Enzymes with new biochemical properties in the pectinolytic complex produced by Aspergillus niger MIUG 16 (2007), J. Biotechnol., 131, 128-137.
[Yadav 2009] Yadav, P.K.; Singh, V.K.; Yadav, S.; Yadav, K.D.; Yadav, D. In silico analysis of pectin lyase and pectinase sequences (2009), Biochemistry, 74, 1049-1055.
[Payasi 2009] Payasi, A.; Sanwal, R.; Sanwal, G. Microbial pectate lyases: Characterization and enzymological properties (2009), World J. Microbiol. Biotechnol., 25, 1-14.
[Wijenthiran 2010] Wijenthiran, K.; Boyce, A.; Chandran, S. Biochemical and molecular characterisation of pectate lyase in ripening Nangka (AAB) bananas (2010), Acta Hortic., 875, 329-340.
[Yuan 2012b] Yuan, P.; Meng, K.; Shi, P.; Luo, H.; Huang, H.; Tu, T.; Yang, P.; Yao, B. An alkaline-active and alkali-stable pectate lyase from Streptomyces sp. S27 with potential in textile industry (2012), J. Ind. Microbiol. Biotechnol., 39, 909-915.
[Wang 2014] Wang, H.; Li, X.; Ma, Y.; Song, J. Characterization and high-level expression of a metagenome-derived alkaline pectate lyase in recombinant Escherichia coli (2014), Process Biochem., 49, 69-76.
[Kamijo 2019] Kamijo, J.; Sakai, K.; Suzuki, H.; Suzuki, K.; Kunitake, E.; Shimizu, M.; Kato, M. Identification and characterization of a thermostable pectate lyase from Aspergillus luchuensis var. saitoi (2019), Food Chem., 276, 503-510 .